Reaction catalysed:
- Release of an N-terminal amino acid with a preference for large hydrophobic amino-terminus residues
Cofactors recorded on its proteins: Ca(2+) (1), Zn(2+) (1), Mn(2+) (1), Co(2+) (1)

Swiss-Prot proteins (1 in 1 organisms):
- Streptomyces griseus subsp. griseus (strain JCM 4626 / CBS 651.72 / NBRC 13350 / KCC S-0626 / ISP 5235): SGR_5809 (P80561)

This is EC 3.4.11.24, aminopeptidase S.
Other names: double-zinc aminopeptidase; SGAP
Class: Hydrolases (EC 3.-.-.-) > Acting on peptide bonds (peptidases) (EC 3.4.-.-) > Aminopeptidases (EC 3.4.11.-)
Comments:
- Activated by Ca(2+).
- In the presence of Ca(2+), the best substrates are Leu-Phe, Leu-Ser, Leu-pNA (aminoacyl-p-nitroanilide), Phe-Phe-Phe and Phe-Phe.
- Peptides with proline in the P1' position are not substrates.
- Belongs to peptidase family M28.
- Formerly EC 3.4.11.n1.
